# tryptophan 7-halogenase
EC 1.14.19.9
Class: Oxidoreductases > Acting on paired donors, with incorporation or reduction of molecular oxygen > With oxidation of a pair of donors resulting in the reduction of O2 to two molecules of water
Systematic name: L-tryptophan:FADH2 oxidoreductase (7-halogenating)
Also called: prnA (gene name); rebH (gene name); ktzQ (gene name)

## Reaction
- L-tryptophan + FADH2 + chloride + O2 + H+ = 7-chloro-L-tryptophan + FAD + 2 H2O

## Reactions in KEGG
- L-Tryptophan + FADH2 + Cl- + Oxygen + H+ <=> 7-Chloro-L-tryptophan + FAD + 2 H2O (R09570)

## Substrates
- L-tryptophan; FADH2; chloride; O2; H+

## Products
- 7-chloro-L-tryptophan; FAD; H2O

## Pathways
- Staurosporine biosynthesis (map00404)
- Metabolic pathways (map01100)
- Biosynthesis of secondary metabolites (map01110)

## Comment
- A flavin-dependent halogenase. The enzyme from the bacterium Lechevalieria aerocolonigenes catalyses the initial step in the biosynthesis of rebeccamycin [2]. It utilizes molecular oxygen to oxidize the FADH2 cofactor, giving C4a-hydroperoxyflavin, which then reacts with chloride to produce a hypochlorite ion. The latter reacts with an active site lysine to generate a chloramine, which chlorinates the substrate. Also acts on bromide ion. cf. EC 1.14.19.58, tryptophan 5-halogenase, and EC 1.14.19.59, tryptophan 6-halogenase.

## Orthologs
- tryptophan 7-halogenase (prnA, rebH, K14266)

## History
- EC 1.14.19.9 created 2009 as EC 1.14.14.7, transferred 2014 to EC 1.14.19.9, modified 2018

## References
- Dong C et al. Crystallization and X-ray diffraction of a halogenating enzyme, tryptophan 7-halogenase, from Pseudomonas fluorescens. Acta Crystallogr D Biol Crystallogr 60:1438-40 (2004) PMID:15272170
- Yeh E et al. Robust in vitro activity of RebF and RebH, a two-component reductase/halogenase, generating 7-chlorotryptophan during rebeccamycin biosynthesis. Proc Natl Acad Sci U S A 102:3960-5 (2005) PMID:15743914
- Bitto E et al. The structure of flavin-dependent tryptophan 7-halogenase RebH. Proteins 70:289-93 (2008) PMID:17876823
- Heemstra JR Jr and Walsh CT. Tandem action of the O2- and FADH2-dependent halogenases KtzQ and KtzR produce 6,7-dichlorotryptophan for kutzneride assembly. J Am Chem Soc 130:14024-5 (2008) PMID:18828589
